Tetracenomycin E (cpd09123) in ModelSEED biochemistry

formula C22H15O8, charge -1, mass 407.0; SMILES COc1cc(O)c2c(c1)C(=O)c1cc3cc(OC)c(C(=O)[O-])c(C)c3c(O)c1C2=O; InChIKey UBGPMJPFKHUCCA-UHFFFAOYSA-M

Synonyms: Tcm E

KEGG C12370; MetaCyc CPD-16678

Formed in:
- Tetracenomycin B3 <=> Tetracenomycin E (rxn04534)
- S-Adenosyl-L-methionine + Tetracenomycin B3 <=> S-Adenosyl-homocysteine + H+ + Tetracenomycin E (rxn45169)
Consumed in:
- Tetracenomycin E <=> Tetracenomycin A2 (rxn04535, EC 2.1.1.-)
- S-Adenosyl-L-methionine + Tetracenomycin E <=> S-Adenosyl-homocysteine + Tetracenomycin A2 (rxn39762)